Organism: Homo sapiens
Type: enzyme
EC: 2.3.1.199
Location: Multi-pass membrane protein (Potential); Endoplasmic reticulum membrane
General function: Involved in G-protein coupled photoreceptor activity
Specific function: Condensing enzyme that elongates saturated and monounsaturated very long chain fatty acids (VLCFAs). Elongates C24:0 and C26:0 acyl-CoAs. Seems to represent a photoreceptor-specific component of the fatty acid elongation system residing on the endoplasmic reticulum. May be implicated in docosahexaenoic acid (DHA) biosynthesis, which requires dietary consumption of the essential alpha-linolenic acid and a subsequent series of three elongation steps. May play a critical role in early brain and skin development.
Domains: ELO (PF01151)

## Reactions
A very-long-chain acyl-CoA+Malonyl-CoA = Coenzyme A+a very-long-chain 3-oxoacyl-CoA+CO(2) (experimental data)
Malonyl-CoA+Acyl-CoA = 3-Oxoacyl-CoA+Coenzyme A+Carbon dioxide (experimental data; R09419)

## Pathways
alpha-Linolenic acid metabolism (map00592); Fatty acid elongation (map00062)

## Associated metabolites
alpha-Linolenic acid (PMID 17139284, 17016423); Malonyl-CoA; Coenzyme A; Carbon dioxide

## Gene Ontology
Biological process: long-chain fatty-acyl-CoA biosynthetic process; triglyceride biosynthetic process; fatty acid elongation, saturated fatty acid; very long-chain fatty acid biosynthetic process
Cellular component: integral to endoplasmic reticulum membrane
Component: integral to membrane; cell part; membrane part; intrinsic to membrane
Molecular function: transferase activity; G-protein coupled photoreceptor activity

## References
PMID 14574404, PMID 14702039, PMID 15489334, PMID 11138005, PMID 11581213, PMID 12592226

Protein: Elongation of very long chain fatty acids protein 4 (gene ELOVL4, UniProt Q9GZR5, HMDBP04479, locus 6q14); also called 3-keto acyl-CoA synthase ELOVL4, ELOVL fatty acid elongase 4, Very-long-chain 3-oxoacyl-CoA synthase 4, ELOVL FA elongase 4